Pathway figure: Representation showing the mutations associated with the RAS/RAF/MEK/ERK pathway observed in melanoma
Paper: Metastatic disease from uveal melanoma: treatment options and future prospects. Richard D Carvajal, et al. Br J Ophthalmol. 2017 Jan;101(1):38-44. PMC5256122, F1
Text mining of the figure suggests these Homo sapiens genes: GNAQ, GNA11, PTEN, BRAF, NRAS, MTOR, MITF, CDK6, CDK4, MDM2

Caption: Representation showing the mutations associated with the RAS/RAF/MEK/ERK pathway observed in melanoma. (Adapted from Vidwans et al). GPCR, G-protein coupled receptor; RTK, receptor tyrosine kinase.
